MNXR184656: caspase-6

Reaction: Peptides-holder (MNXM1091371) + L-asparto group (MNXM59320) = Caspase-6-Substrates (MNXM1091415) + H2O (WATER)
Not balanced or not checked.
Compounds:
- Peptides-holder (MNXM1091371; seedM:cpd36163), C2H3NO2*2, charge 0, SMILES [*][NH2+][C@@H]([*])C(=O)[O-]
- L-asparto group (MNXM59320; chebi:32465), C4H6NO4*, charge 0, SMILES [*]N[C@@H](CC(=O)O)C(=O)O
- Caspase-6-Substrates (MNXM1091415; seedM:cpd36574), C6H7N2O5*3, charge 0, SMILES [*][NH2+][C@@H](CC(=O)[O-])C(=O)N[C@@H]([*])C(=O)O[*]
- H2O (WATER; mnx:WATER), H2O, charge 0, SMILES [H]O[H]
EC numbers: 3.4.22.59 (caspase-6)

The same reaction in each source database:
- ModelSEED rxn42516: H2O + Caspase-6-Substrates = H+ + Peptides-holder + Peptide-with-C-terminal-Aspartate
